Dexamethasone (part 20 of 23)
Mus musculus, Comparative Toxicogenomics Database, MeSH D003907

- [Dexamethasone co-treated with Curcumin] inhibits the reaction [[Ovalbumin co-treated with lipopolysaccharide, Escherichia coli O111 B4] results in increased lactate dehydrogenase activity], in Serum (PMID 34998855)
- Dexamethasone inhibits the reaction [Bleomycin results in increased lactate dehydrogenase activity], in Lung (PMID 28300665)
- Dexamethasone inhibits the reaction [[Ovalbumin co-treated with lipopolysaccharide, Escherichia coli O111 B4] results in increased lactate dehydrogenase activity], in Serum (PMID 34998855)
- [Dexamethasone co-treated with Curcumin] inhibits the reaction [[Ovalbumin co-treated with lipopolysaccharide, Escherichia coli O111 B4] affects L-aspartate:2-oxoglutarate aminotransferase activity], in Serum (PMID 34998855)
- Dexamethasone inhibits the reaction [[Ovalbumin co-treated with lipopolysaccharide, Escherichia coli O111 B4] affects L-aspartate:2-oxoglutarate aminotransferase activity], in Serum (PMID 34998855)
- Dexamethasone inhibits the reaction [Carrageenan results in increased leukocyte chemotaxis involved in inflammatory response], in Peritoneal Cavity (PMID 22446600)
- Dexamethasone inhibits the reaction [Nickel results in increased leukocyte chemotaxis involved in inflammatory response], in Skin (PMID 27452194)
- [Curcumin co-treated with Dexamethasone] inhibits the reaction [[Ovalbumin co-treated with lipopolysaccharide, Escherichia coli O111 B4] results in increased leukocyte migration involved in inflammatory response], in Lung (PMID 34998855)
- [Dexamethasone co-treated with Curcumin] inhibits the reaction [[Ovalbumin co-treated with lipopolysaccharide, Escherichia coli O111 B4] results in increased leukocyte migration involved in inflammatory response], in Lung (PMID 34998855)
- Dexamethasone inhibits the reaction [Bleomycin results in increased leukocyte migration involved in inflammatory response], in Lung, Neutrophils (PMID 28300665, 28694203)
- Dexamethasone inhibits the reaction [Bleomycin results in increased leukocyte migration involved in inflammatory response], in Lung, Macrophages (PMID 28300665, 28694203)
- Dexamethasone inhibits the reaction [Bleomycin results in increased leukocyte migration involved in inflammatory response], in Lung, Lymphocytes (PMID 28694203)
- Dexamethasone inhibits the reaction [lipopolysaccharide, E coli O55-B5 results in increased leukocyte migration involved in inflammatory response], in Lung (PMID 30849337)
- Dexamethasone inhibits the reaction [lipopolysaccharide, Escherichia coli O111 B4 results in increased leukocyte migration involved in inflammatory response], in Mammary Glands, Animal (PMID 38729284)
- Dexamethasone inhibits the reaction [Lipopolysaccharides results in increased leukocyte migration involved in inflammatory response], in Lung (PMID 26363199, 31860763, 33140555)
- Dexamethasone inhibits the reaction [Lipopolysaccharides results in increased leukocyte migration involved in inflammatory response], in Mammary Glands, Animal (PMID 34401976)
- Dexamethasone inhibits the reaction [[Ovalbumin co-treated with Aluminum Hydroxide] results in increased leukocyte migration involved in inflammatory response], in Lung (PMID 35481609)
- Dexamethasone inhibits the reaction [[Ovalbumin co-treated with lipopolysaccharide, Escherichia coli O111 B4] results in increased leukocyte migration involved in inflammatory response], in Lung (PMID 34998855)
- Dexamethasone inhibits the reaction [[Ovalbumin co-treated with Particulate Matter] results in increased leukocyte migration involved in inflammatory response], in Lung (PMID 35335934)
- Dexamethasone inhibits the reaction [[[Ovalbumin co-treated with Particulate Matter] results in increased leukocyte migration involved in inflammatory response] which results in increased lymphocyte migration], in Lung, Lymphocytes (PMID 35335934)
- Dexamethasone inhibits the reaction [[[Ovalbumin co-treated with Particulate Matter] results in increased leukocyte migration involved in inflammatory response] which results in increased macrophage migration], in Lung, Macrophages (PMID 35335934)
- Dexamethasone inhibits the reaction [[[Ovalbumin co-treated with Particulate Matter] results in increased leukocyte migration involved in inflammatory response] which results in increased neutrophil migration], in Lung, Neutrophils (PMID 35335934)
- Dexamethasone inhibits the reaction [Ovalbumin results in increased leukocyte migration involved in inflammatory response], in Lung (PMID 37004399)
- Dexamethasone inhibits the reaction [[Ovalbumin results in increased leukocyte migration involved in inflammatory response] which results in increased neutrophil migration], in Lung (PMID 37004399)
- Dexamethasone inhibits the reaction [Paraquat results in increased leukocyte migration involved in inflammatory response], in Lung (PMID 34455893)
- Dexamethasone inhibits the reaction [Tetradecanoylphorbol Acetate results in increased leukocyte migration involved in inflammatory response], in Dermis (PMID 29458014)
- Dexamethasone inhibits the reaction [[Vehicle Emissions results in increased abundance of Particulate Matter] which results in increased leukocyte migration involved in inflammatory response], in Pulmonary Alveoli (PMID 39067743)
- Dexamethasone inhibits the reaction [TNF protein results in increased leukocyte tethering or rolling], in Arterioles (PMID 10807495)
- Ascorbic Acid inhibits the reaction [Dexamethasone results in decreased Leydig cell differentiation], in Testis, Leydig Cells (PMID 30526067)
- Dexamethasone results in decreased Leydig cell differentiation, in Testis, Leydig Cells (PMID 30526067)
- 14-deoxy-11,12-didehydroandrographolide inhibits the reaction [[1-Methyl-3-isobutylxanthine co-treated with Dexamethasone co-treated with INS1 protein] results in increased lipid biosynthetic process], in 3T3-L1 Cells (PMID 30248417)
- [1-Methyl-3-isobutylxanthine co-treated with Dexamethasone co-treated with INS1 protein] results in increased lipid biosynthetic process, in 3T3-L1 Cells (PMID 27475717, 30248417)
- andrographolide inhibits the reaction [[1-Methyl-3-isobutylxanthine co-treated with Dexamethasone co-treated with INS1 protein] results in increased lipid biosynthetic process], in 3T3-L1 Cells (PMID 27475717)
- Dexamethasone affects lipid biosynthetic process, in Liver (PMID 35589016)
- [Dexamethasone affects lipid biosynthetic process] which results in increased abundance of Lipids, in Liver (PMID 35589016)
- [Dexamethasone co-treated with Rosiglitazone co-treated with INS1 protein] results in increased lipid biosynthetic process, in 3T3-L1 Cells (PMID 28625492)
- [INS1 protein co-treated with Dexamethasone co-treated with 1-Methyl-3-isobutylxanthine] results in increased lipid biosynthetic process, in 3T3 Cells (PMID 24576443)
- mansonone C inhibits the reaction [[Dexamethasone co-treated with Rosiglitazone co-treated with INS1 protein] results in increased lipid biosynthetic process], in 3T3-L1 Cells (PMID 28625492)
- mansonone G analog inhibits the reaction [[Dexamethasone co-treated with Rosiglitazone co-treated with INS1 protein] results in increased lipid biosynthetic process], in 3T3-L1 Cells (PMID 28625492)
- mansonone G inhibits the reaction [[Dexamethasone co-treated with Rosiglitazone co-treated with INS1 protein] results in increased lipid biosynthetic process], in 3T3-L1 Cells (PMID 28625492)
- [NR3C1 gene mutant form co-treated with Dexamethasone] results in increased lipid biosynthetic process, in Adipose Tissue (PMID 23493372)
- potassium chromate(VI) inhibits the reaction [[INS1 protein co-treated with Dexamethasone co-treated with 1-Methyl-3-isobutylxanthine] results in increased lipid biosynthetic process], in 3T3 Cells (PMID 24576443)
- Ascorbic Acid inhibits the reaction [[Dexamethasone affects lipid catabolic process] which results in increased abundance of Malondialdehyde], in Serum (PMID 30526067)
- [Cyclophosphamide co-treated with Dexamethasone] inhibits the reaction [Paraquat results in increased lipid catabolic process], in Urine, Plasma (PMID 36031164)
- [Cyclophosphamide co-treated with Dexamethasone] inhibits the reaction [Paraquat results in increased lipid catabolic process], in Lung (PMID 36031164)
- Dexamethasone affects lipid catabolic process, in Serum (PMID 30526067)
- Dexamethasone affects lipid catabolic process, in Testis (PMID 30526067)
- [Dexamethasone affects lipid catabolic process] which results in increased abundance of Malondialdehyde, in Serum (PMID 30526067)
- [Dexamethasone affects lipid catabolic process] which results in increased abundance of Malondialdehyde, in Testis (PMID 30526067)
- [Dexamethasone co-treated with 1-Methyl-3-isobutylxanthine co-treated with INS1 protein] affects lipid catabolic process, in 3T3-L1 Cells (PMID 34302803)
- [[Dexamethasone co-treated with 1-Methyl-3-isobutylxanthine co-treated with INS1 protein] affects lipid catabolic process] which results in increased abundance of Glycerol, in 3T3-L1 Cells (PMID 34302803)
- Dexamethasone inhibits the reaction [[gelsemine affects lipid catabolic process] which results in increased abundance of Malondialdehyde], in Brain (PMID 34627953)
- Dexamethasone inhibits the reaction [[gelsemine affects lipid catabolic process] which results in increased abundance of Malondialdehyde], in Liver (PMID 34627953)
- Dexamethasone inhibits the reaction [lipopolysaccharide, E coli O55-B5 results in increased lipid catabolic process], in Lung (PMID 30849337)
- Dexamethasone inhibits the reaction [[lipopolysaccharide, Escherichia coli O111 B4 results in increased lipid catabolic process] which results in increased abundance of Malondialdehyde], in Lung (PMID 30924981)
- Dexamethasone inhibits the reaction [[Lipopolysaccharides affects lipid catabolic process] which results in increased abundance of Malondialdehyde], in Kidney (PMID 32687258)
- Dexamethasone inhibits the reaction [[Lipopolysaccharides affects lipid catabolic process] which results in increased abundance of Malondialdehyde], in Lung (PMID 31860763)
- Dexamethasone inhibits the reaction [Lipopolysaccharides results in increased lipid catabolic process], in Lung (PMID 26363199)
- Dexamethasone inhibits the reaction [Paraquat results in increased lipid catabolic process], in Kidney (PMID 36031164)
- Dexamethasone results in increased lipid catabolic process, in Groin, Adipose Tissue, White (PMID 28292967)
- Dexamethasone results in increased lipid catabolic process, in Testis, Adipose Tissue, White (PMID 28292967)
- PIK3R1 protein affects the reaction [Dexamethasone results in increased lipid catabolic process], in Groin, Adipose Tissue, White (PMID 28292967)
- PIK3R1 protein affects the reaction [Dexamethasone results in increased lipid catabolic process], in Testis, Adipose Tissue, White (PMID 28292967)
- [1-Methyl-3-isobutylxanthine co-treated with Dexamethasone co-treated with INS1 protein] results in increased lipid droplet formation, in 3T3-L1 Cells (PMID 30409764, 31470850, 33945810)
- [1-Methyl-3-isobutylxanthine co-treated with Dexamethasone co-treated with INS protein co-treated with Indomethacin] results in increased lipid droplet formation, in 3T3-L1 Cells (PMID 30055130)
- [1-Methyl-3-isobutylxanthine co-treated with Dexamethasone co-treated with INS protein] results in increased lipid droplet formation, in 3T3-L1 Cells (PMID 30920877, 36708982)
- 2-chloro-5-nitrobenzanilide inhibits the reaction [[Dexamethasone co-treated with INS1 protein co-treated with 1-Methyl-3-isobutylxanthine co-treated with perfluorooctanoic acid] results in increased lipid droplet formation], in 3T3-L1 Cells, Fibroblasts (PMID 29094436)
- [2-ethylhexyldiphenylphosphate co-treated with Dexamethasone co-treated with 1-Methyl-3-isobutylxanthine co-treated with INS1 protein] results in increased lipid droplet formation, in 3T3-L1 Cells (PMID 36764644)
- 3,5,6-trichloro-2-pyridinol affects the reaction [[Dexamethasone co-treated with 1-Methyl-3-isobutylxanthine co-treated with INS1 protein] results in increased lipid droplet formation], in 3T3-L1 Cells (PMID 32017950)
- Acrylamide promotes the reaction [[1-Methyl-3-isobutylxanthine co-treated with Dexamethasone co-treated with INS1 protein] results in increased lipid droplet formation], in 3T3-L1 Cells (PMID 30409764)
- APCDD1 protein promotes the reaction [[INS protein co-treated with Dexamethasone co-treated with 1-Methyl-3-isobutylxanthine] results in increased lipid droplet formation], in 3T3-L1 Cells (PMID 28242765)
- [bisphenol A co-treated with INS1 protein co-treated with 1-Methyl-3-isobutylxanthine co-treated with Dexamethasone] affects lipid droplet formation, in 3T3-L1 Cells (PMID 33203037)
- bisphenol A promotes the reaction [[Dexamethasone co-treated with 1-Methyl-3-isobutylxanthine co-treated with INS1 protein] results in increased lipid droplet formation], in 3T3-L1 Cells (PMID 32220626)
- bisphenol F promotes the reaction [[Dexamethasone co-treated with 1-Methyl-3-isobutylxanthine co-treated with INS1 protein] results in increased lipid droplet formation], in 3T3-L1 Cells (PMID 32220626)
- bisphenol S promotes the reaction [[Dexamethasone co-treated with 1-Methyl-3-isobutylxanthine co-treated with INS1 protein] results in increased lipid droplet formation], in 3T3-L1 Cells (PMID 32220626)
- [BMP7 protein co-treated with INS1 protein co-treated with Triiodothyronine co-treated with 1-Methyl-3-isobutylxanthine co-treated with Dexamethasone co-treated with Indomethacin] results in increased lipid droplet formation, in Mesenchymal Stem Cells, Cell Line (PMID 33091441)
- butylbenzyl phthalate promotes the reaction [[INS protein co-treated with Dexamethasone co-treated with 1-Methyl-3-isobutylxanthine] results in increased lipid droplet formation], in 3T3-L1 Cells (PMID 28595985)
- Chloroquine inhibits the reaction [Methylmercury Compounds promotes the reaction [[1-Methyl-3-isobutylxanthine co-treated with Dexamethasone co-treated with INS protein] results in increased lipid droplet formation]], in 3T3-L1 Cells, Intracellular Space (PMID 36708982)
- Chlorpyrifos promotes the reaction [[Dexamethasone co-treated with 1-Methyl-3-isobutylxanthine co-treated with INS1 protein] results in increased lipid droplet formation], in 3T3-L1 Cells (PMID 32017950)
- Curcumin inhibits the reaction [butylbenzyl phthalate promotes the reaction [[INS protein co-treated with Dexamethasone co-treated with 1-Methyl-3-isobutylxanthine] results in increased lipid droplet formation]], in 3T3-L1 Cells (PMID 28595985)
- Curcumin inhibits the reaction [[INS protein co-treated with Dexamethasone co-treated with 1-Methyl-3-isobutylxanthine] results in increased lipid droplet formation], in 3T3-L1 Cells (PMID 28595985)
- daidzein promotes the reaction [[1-Methyl-3-isobutylxanthine co-treated with Dexamethasone co-treated with INS protein] results in increased lipid droplet formation], in 3T3-L1 Cells (PMID 30920877)
- [Dexamethasone co-treated with 1-Methyl-3-isobutylxanthine co-treated with INS1 protein] results in increased lipid droplet formation, in 3T3-L1 Cells (PMID 32017950, 32220626, 36152787)
- [Dexamethasone co-treated with 1-Methyl-3-isobutylxanthine co-treated with INS1 protein] results in increased lipid droplet formation, in 3T3-L1 Cells, Intracellular Space (PMID 34302803)
- [Dexamethasone co-treated with 1-Methyl-3-isobutylxanthine co-treated with INS1 protein] results in increased lipid droplet formation, in Mesenchymal Stem Cells, Cells, Cultured (PMID 28921615)
- [Dexamethasone co-treated with 1-Methyl-3-isobutylxanthine co-treated with INS protein] results in increased lipid droplet formation, in 3T3-L1 Cells (PMID 26164185)
- [Dexamethasone co-treated with INS1 protein co-treated with 1-Methyl-3-isobutylxanthine co-treated with perfluorooctanoic acid] results in increased lipid droplet formation, in 3T3-L1 Cells, Fibroblasts (PMID 29094436)
- Dexamethasone results in increased lipid droplet formation, in Liver (PMID 35589016)
- Dexamethasone results in increased lipid droplet formation, in Hepatocytes, Cells, Cultured (PMID 35589016)
- Dexamethasone results in increased lipid droplet formation, in 3T3-L1 Cells (PMID 37142754)
- Genistein promotes the reaction [[1-Methyl-3-isobutylxanthine co-treated with Dexamethasone co-treated with INS protein] results in increased lipid droplet formation], in 3T3-L1 Cells (PMID 30920877)
- Glycyrrhizic Acid inhibits the reaction [[Dexamethasone co-treated with 1-Methyl-3-isobutylxanthine co-treated with INS1 protein] results in increased lipid droplet formation], in 3T3-L1 Cells, Intracellular Space (PMID 34302803)
- hispidulin inhibits the reaction [[1-Methyl-3-isobutylxanthine co-treated with Dexamethasone co-treated with INS protein co-treated with Indomethacin] results in increased lipid droplet formation], in 3T3-L1 Cells (PMID 30055130)
- [INS1 protein co-treated with Dexamethasone co-treated with 1-Methyl-3-isobutylxanthine] results in increased lipid droplet formation, in 3T3-L1 Cells (PMID 30446312)
- INS1 protein inhibits the reaction [Vitamin K 3 inhibits the reaction [[1-Methyl-3-isobutylxanthine co-treated with Dexamethasone co-treated with INS1 protein] results in increased lipid droplet formation]], in 3T3-L1 Cells (PMID 33945810)
- [INS protein co-treated with Dexamethasone co-treated with 1-Methyl-3-isobutylxanthine] results in increased lipid droplet formation, in 3T3-L1 Cells (PMID 28242765, 28595985, 30611848)
- [INS protein co-treated with Dexamethasone co-treated with 1-Methyl-3-isobutylxanthine] results in increased lipid droplet formation, in 3T3-L1 Cells, Adipocytes (PMID 32023857)
- [INS protein co-treated with Dexamethasone co-treated with 1-Methyl-3-isobutylxanthine] results in increased lipid droplet formation, in Bone Marrow, Mesenchymal Stem Cells (PMID 32553695)
- lactucin inhibits the reaction [[INS protein co-treated with Dexamethasone co-treated with 1-Methyl-3-isobutylxanthine] results in increased lipid droplet formation], in 3T3-L1 Cells, Adipocytes (PMID 32023857)
- [lactucin inhibits the reaction [[INS protein co-treated with Dexamethasone co-treated with 1-Methyl-3-isobutylxanthine] results in increased lipid droplet formation]] which results in decreased expression of CDK2 protein, in 3T3-L1 Cells, Adipocytes (PMID 32023857)
- [lactucin inhibits the reaction [[INS protein co-treated with Dexamethasone co-treated with 1-Methyl-3-isobutylxanthine] results in increased lipid droplet formation]] which results in increased expression of CDKN1A mRNA, in 3T3-L1 Cells, Adipocytes (PMID 32023857)
- [lactucin inhibits the reaction [[INS protein co-treated with Dexamethasone co-treated with 1-Methyl-3-isobutylxanthine] results in increased lipid droplet formation]] which results in increased expression of CDKN1A protein, in 3T3-L1 Cells, Adipocytes (PMID 32023857)
- [lactucin inhibits the reaction [[INS protein co-treated with Dexamethasone co-treated with 1-Methyl-3-isobutylxanthine] results in increased lipid droplet formation]] which results in increased expression of CDKN1B protein, in 3T3-L1 Cells, Adipocytes (PMID 32023857)
- Methylmercury Compounds promotes the reaction [[1-Methyl-3-isobutylxanthine co-treated with Dexamethasone co-treated with INS protein] results in increased lipid droplet formation], in 3T3-L1 Cells, Intracellular Space (PMID 36708982)
- Mifepristone inhibits the reaction [Dexamethasone results in increased lipid droplet formation], in Hepatocytes, Cells, Cultured (PMID 35589016)
- Mifepristone inhibits the reaction [Dexamethasone results in increased lipid droplet formation], in Liver (PMID 35589016)
- MIR155 inhibits the reaction [[2-ethylhexyldiphenylphosphate co-treated with Dexamethasone co-treated with 1-Methyl-3-isobutylxanthine co-treated with INS1 protein] results in increased lipid droplet formation], in 3T3-L1 Cells (PMID 36764644)
- [mono-(2-ethylhexyl)phthalate co-treated with Dexamethasone co-treated with 1-Methyl-3-isobutylxanthine co-treated with INS1 protein] results in increased lipid droplet formation, in Mesenchymal Stem Cells, Cells, Cultured (PMID 28921615)
- nuciferine inhibits the reaction [[Dexamethasone co-treated with 1-Methyl-3-isobutylxanthine co-treated with INS protein] results in increased lipid droplet formation], in 3T3-L1 Cells (PMID 26164185)
- pronuciferine inhibits the reaction [[Dexamethasone co-treated with 1-Methyl-3-isobutylxanthine co-treated with INS protein] results in increased lipid droplet formation], in 3T3-L1 Cells (PMID 26164185)
- Raloxifene Hydrochloride inhibits the reaction [[1-Methyl-3-isobutylxanthine co-treated with Dexamethasone co-treated with INS1 protein] results in increased lipid droplet formation], in 3T3-L1 Cells (PMID 31470850)
- Rosiglitazone inhibits the reaction [[Dexamethasone co-treated with 1-Methyl-3-isobutylxanthine co-treated with INS protein] results in increased lipid droplet formation], in 3T3-L1 Cells (PMID 26164185)
- Rosiglitazone promotes the reaction [[1-Methyl-3-isobutylxanthine co-treated with Dexamethasone co-treated with INS protein] results in increased lipid droplet formation], in 3T3-L1 Cells (PMID 30920877)
- Rosiglitazone promotes the reaction [[Dexamethasone co-treated with INS1 protein co-treated with 1-Methyl-3-isobutylxanthine] results in increased lipid droplet formation], in 3T3-L1 Cells, Fibroblasts (PMID 29094436)
- Rosiglitazone promotes the reaction [[INS protein co-treated with Dexamethasone co-treated with 1-Methyl-3-isobutylxanthine] results in increased lipid droplet formation], in 3T3-L1 Cells (PMID 28595985)
- rotenoisin A inhibits the reaction [[INS1 protein co-treated with Dexamethasone co-treated with 1-Methyl-3-isobutylxanthine] results in increased lipid droplet formation], in 3T3-L1 Cells (PMID 30446312)
- Vitamin K 3 inhibits the reaction [[1-Methyl-3-isobutylxanthine co-treated with Dexamethasone co-treated with INS1 protein] results in increased lipid droplet formation], in 3T3-L1 Cells (PMID 33945810)
- Berberine inhibits the reaction [[1-Methyl-3-isobutylxanthine co-treated with Dexamethasone co-treated with Insulin] results in increased lipid import into cell], in Adipocytes, Cell Line (PMID 37511356)
- [Dexamethasone co-treated with 1-Methyl-3-isobutylxanthine co-treated with INS1 protein] results in increased lipid metabolic process, in 3T3-L1 Cells, Cytoplasm (PMID 18586010)
- Quercetin inhibits the reaction [[Dexamethasone co-treated with 1-Methyl-3-isobutylxanthine co-treated with INS1 protein] results in increased lipid metabolic process], in 3T3-L1 Cells, Cytoplasm (PMID 18586010)
- Dexamethasone inhibits the reaction [[lipopolysaccharide, Escherichia coli O111 B4 results in increased lipid oxidation] which results in increased abundance of Malondialdehyde], in Mammary Glands, Animal (PMID 38729284)
- Dexamethasone inhibits the reaction [[Lipopolysaccharides co-treated with IL10 protein] results in increased lipid oxidation], in Spleen (PMID 37177863)
- Dexamethasone inhibits the reaction [[[Lipopolysaccharides co-treated with IL10 protein] results in increased lipid oxidation] which results in increased abundance of Malondialdehyde], in Liver (PMID 37177863)
- Dexamethasone inhibits the reaction [[[Lipopolysaccharides co-treated with IL10 protein] results in increased lipid oxidation] which results in increased abundance of Malondialdehyde], in Lung (PMID 37177863)
- Dexamethasone inhibits the reaction [[Lipopolysaccharides results in increased lipid oxidation] which results in increased abundance of Malondialdehyde], in Spleen (PMID 37177863)
- Dexamethasone inhibits the reaction [[Lipopolysaccharides results in increased lipid oxidation] which results in increased abundance of Malondialdehyde], in Liver (PMID 37177863)
- Dexamethasone inhibits the reaction [[Lipopolysaccharides results in increased lipid oxidation] which results in increased abundance of Malondialdehyde], in Lung (PMID 37177863, 38511873, 38901789)
- Dexamethasone inhibits the reaction [[Paraquat results in increased lipid oxidation] which results in increased abundance of Malondialdehyde], in Lung (PMID 34455893)
- Chlorpyrifos inhibits the reaction [[Dexamethasone co-treated with 1-Methyl-3-isobutylxanthine co-treated with INS1 protein] results in increased lipid storage], in Embryo, Mammalian, Cell Line, Tumor (PMID 28291828)
- [Dexamethasone co-treated with 1-Methyl-3-isobutylxanthine co-treated with INS1 protein] results in increased lipid storage, in Embryo, Mammalian, Cell Line, Tumor (PMID 28291828)
- Dexamethasone inhibits the reaction [bisphenol A affects lung development], in Fetus (PMID 26283537)
- [Curcumin co-treated with Dexamethasone] inhibits the reaction [[Ovalbumin co-treated with lipopolysaccharide, Escherichia coli O111 B4] results in increased lung goblet cell differentiation], in Lung, Bronchi (PMID 34998855)
- Dexamethasone inhibits the reaction [[Ovalbumin co-treated with lipopolysaccharide, Escherichia coli O111 B4] results in increased lung goblet cell differentiation], in Lung, Bronchi (PMID 34998855)
- Dexamethasone inhibits the reaction [[Ovalbumin co-treated with Particulate Matter] results in increased lung goblet cell differentiation], in Lung, Epithelium, Goblet Cells (PMID 35335934)
- Dexamethasone inhibits the reaction [[Ovalbumin co-treated with Particulate Matter] results in increased lung goblet cell differentiation], in Trachea, Epithelium, Goblet Cells (PMID 35335934)
- Dexamethasone inhibits the reaction [[Ovalbumin co-treated with Particulate Matter] results in increased lymphocyte migration], in Lung, Lymphocytes (PMID 35335934)
- Dexamethasone inhibits the reaction [[Vehicle Emissions results in increased abundance of Particulate Matter] which results in increased lymphocyte proliferation], in Lung (PMID 39067743)
- Dexamethasone results in increased lysosome organization, in Osteoclasts, Cells, Cultured (PMID 39393751)
- Ribostamycin inhibits the reaction [Dexamethasone results in increased lysosome organization], in Osteoclasts, Cells, Cultured (PMID 39393751)
- toxoflavin analog inhibits the reaction [Dexamethasone results in increased lysosome organization], in Osteoclasts, Cells, Cultured (PMID 39393751)
- Dexamethasone inhibits the reaction [Lipopolysaccharides results in increased macrophage migration], in Lung (PMID 31860763)
- Dexamethasone inhibits the reaction [[Ovalbumin co-treated with Particulate Matter] results in increased macrophage migration], in Lung, Macrophages (PMID 35335934)
- Dexamethasone inhibits the reaction [[IL10 protein co-treated with Lipopolysaccharides] results in increased macrophage proliferation], in Peritoneum (PMID 37177863)
- Dexamethasone inhibits the reaction [Lipopolysaccharides results in increased macrophage proliferation], in Peritoneum (PMID 37177863)
- TNFRSF1A protein affects the reaction [Dexamethasone inhibits the reaction [[IL10 protein co-treated with Lipopolysaccharides] results in increased macrophage proliferation]], in Peritoneum (PMID 37177863)
- [Dexamethasone co-treated with INS protein co-treated with PRL protein] results in increased mammary gland epithelial cell differentiation, in Mammary Glands, Animal, Epithelial Cells, Cell Line (PMID 28174119)
- [Dexamethasone co-treated with PRL protein] results in increased mammary gland epithelial cell differentiation, in Mammary Glands, Animal, Epithelial Cells, Cells, Cultured (PMID 31783125)
- [mangiferin co-treated with 1-Methyl-3-isobutylxanthine co-treated with Dexamethasone co-treated with INS1 protein] results in increased mitochondrial DNA replication, in Cells, Cultured, Mitochondria (PMID 32417366)
- [Rosiglitazone co-treated with 1-Methyl-3-isobutylxanthine co-treated with Dexamethasone co-treated with INS1 protein] results in increased mitochondrial DNA replication, in Cells, Cultured, Mitochondria (PMID 32417366)
- [quinoxyfen co-treated with Dexamethasone co-treated with 1-Methyl-3-isobutylxanthine co-treated with INS1 protein] results in increased mitochondrion organization, in 3T3-L1 Cells, Mitochondria (PMID 34323617)
- [[quinoxyfen co-treated with Dexamethasone co-treated with 1-Methyl-3-isobutylxanthine co-treated with INS1 protein] results in increased mitochondrion organization] which results in increased expression of SDHA protein, in 3T3-L1 Cells, Mitochondria (PMID 34323617)
- [Rosiglitazone co-treated with Dexamethasone co-treated with 1-Methyl-3-isobutylxanthine co-treated with INS1 protein] results in increased mitochondrion organization, in 3T3-L1 Cells, Mitochondria (PMID 34323617)
- [[Rosiglitazone co-treated with Dexamethasone co-treated with 1-Methyl-3-isobutylxanthine co-treated with INS1 protein] results in increased mitochondrion organization] which results in increased expression of SDHA protein, in 3T3-L1 Cells, Mitochondria (PMID 34323617)
- [1-Methyl-3-isobutylxanthine co-treated with Dexamethasone co-treated with INS1 protein] results in increased mitotic cell cycle, in 3T3-L1 Cells (PMID 25559859)
- Silybin inhibits the reaction [[1-Methyl-3-isobutylxanthine co-treated with Dexamethasone co-treated with INS1 protein] results in increased mitotic cell cycle], in 3T3-L1 Cells (PMID 25559859)
- [1-Methyl-3-isobutylxanthine co-treated with Dexamethasone co-treated with Insulin] affects mitotic cell cycle process, in 3T3-L1 Cells (PMID 36065135)
